Organism: Bos taurus
Type: enzyme
General function: Involved in calcium ion binding

Associated metabolites:
Sucrose; Manganese

Pathways:
Protein glycosylation; Protein modification

Protein: UDP-N-acetyl-alpha-D-galactosamine:polypeptide N-acetylgalactosaminyltransferase 13 (GalNAc-T13) (gene GALNT13, UniProt Q08DM9, BMDBP00645)